unm_t32232 (ZFIN:ZDB-GENE-121114-2)
GO-CAM causal activity model. Organism: Danio rerio.

Annotated activities:
- ZDB-GENE-121114-2 acts causally upstream of or within homeostatic process [mutant phenotype: PMID 21079775]